Metabolic and lipidomic profile of human HSPCs upon ageing
Differentiation, ageing and leukaemia alter the metabolic profile of human bone marrow haematopoietic stem and progenitor cells. Maria-Eleni Lalioti, et al. Nat Cell Biol. 2025 Jul 15;27(8). PMC12339397, F4

a, The experimental design to characterize the metabolome of aged and young human HSPCs. b, A schematic summary of metabolomics results per pathway in human young and aged HSPCs. Quantification bar plots as mean ± standard deviation show raw values per biological replicate. Differentially abundant metabolites are depicted as coloured dots in the scheme. n = 14–17. P-adjusted value after unpaired two-sided Student’s t-test or Wilcoxon test is shown. c, Pearson correlation between metabolite abundance and age in patients in which these data were provided. Linear model, correlation coefficient and P value are depicted. d, The experimental design to characterize the lipidome of aged and young human HSPCs. e, Lipheat depicting the detected lipids in HSPCs versus progenitors ranked by log2FC value. n = 6–10. f, Left: dot plots depicting the total number of carbons (length) and double bonds (unsaturations) in the acyl chains of detected lipids, categorized by class. Colour shows the log2FC abundance in aged versus young HSPCs. Dot size corresponds to the mean signal intensity of the detected peaks per lipid across all biological replicates. Right: bar plots of the summed signal intensity of lipids per class in aged and young HSPCs. Subclasses were based on unsaturation levels or acyl-chain length. Significantly different abundances per class and subclass are shown. Paired two-sided Student’s t-test or Wilcoxon test. g, Metabolograms integrating metabolomics, lipidomics and transcriptomics data on selected KEGG pathways or modules. Colour represents the log2FC between aged and young HSPCs. Inner circles indicate the average tendencies, and outer circles show individual genes or metabolites and lipids. P-adjusted value; *P < 0.05, **P < 0.01, ***P < 0.001. In b and e, n indicates the number of biological replicates per condition. For b, 13 independent experiments were performed. For e and f, nine independent experiments were performed. Panels a and d created with BioRender.com

Text mining of the figure suggests these Homo sapiens genes: CD38, CD34, PC, ARG2, GLS, GPT2, GLUL, ASL, KDSR, SPTLC3, ASAH1
